Regulon: MprA regulon
Organism: Enterobacter sp. 638
Source: RegPrecise 3
Regulator type: Transcription factor
Regulation mode: repressor
Size: 5 genes in 2 operons
Method: comparative genomics reconstruction; positions are relative to the first gene's start codon
Biological process: Multidrug resistance
Effector: 2,4-Dinitrophenol; Carbonyl cyanide m-chlorophenylhydrazone
Regulator family: MarR
Regulator locus tag: Ent638_3162
Regulog: MprA - Enterobacteriales

Regulated operons:
- acrA-acrB. Site: ATTTATGAATGTATGTAACATA at -107 (score 5.7). Genes: acrA (Ent638_0943): acriflavin resistance protein A; acrB (Ent638_0942): acriflavin resistance protein B.
- mprA-emrA-emrB. Site: ATTTGTCACTGTCGTTACTATA at -51 (score 6.9). Genes: mprA (Ent638_3162): Transcriptional repressor mprA (EmrR protein); emrA (Ent638_3163): multidrug resistance protein A; emrB (Ent638_3164): multidrug resistance protein B.
